Pathway figure: (A,B) Modulation of host defense-signaling networks by pathogen effectors
Paper: Effector-triggered post-translational modifications and their role in suppression of plant immunity. Andrew J. M. Howden, et al. Front Plant Sci. 2012;3:160. PMC3397307, F1
Candidate Homo sapiens genes, from OCR of the figure and alias matching: MAP2K7, MAP2K6, MAP2K5, MAPK12, MAP2K4, MAP2K3, SERPINB6, ETS2, MAPK10, MAPK8, MAPK14, MAPK1, ETS1, TF, MAPK13, MAPK9, MAPK3, MAPK11

Caption: (A,B) Modulation of host defense-signaling networks by pathogen effectors. One example of effector mediated host defense modulation is the manipulation of mitogen-activated protein kinase (MAPK) phosphorylation cascades. (A) Host defenses may be activated by the perception and binding of pathogen-associated molecular patterns (PAMPs) by host pattern recognition receptors (PRRs) with the aid of a co-receptor (CR). Successful PAMP perception triggers a MAPK phosphorylation cascade resulting in transcription factor (TF) activation, defense gene expression and PAMP-triggered immunity (PTI). However, pathogen effectors (E) can manipulate this signaling pathway at a number of key steps (B) resulting in effector-triggered susceptibility (ETS). For example, the MAPK cascade can be blocked either by the effector perturbing CR-PRR activities or by the effector modifying MAPKs directly. Alternatively, nuclear targeting effectors may block defense gene induction, ultimately leading to enhanced susceptibility and the onset of disease. (C) Two models for effector-triggered post-translational modifications. In Model 1 (direct effector-triggered modification – DETM) the effector (E) binds the host target protein (T) and directly catalyzes its post-translational modification (PTM). In Model 2 (indirect effector-triggered modification – IETM) the effector binds the target protein and recruits a host machinery (HM) which catalyzes target PTM. The modified host protein may then be subject to proteasome mediated degradation (1), altered structural confirmation and activity (2), or re-localization (3).
